Relations of Homo sapiens GPR75 in Comparative Toxicogenomics Database, through Pathway Commons
Pathway Commons computed the links between genes from records about chemicals. Many just mean that two genes share a chemical or a treatment in the cited papers.

GPR75 is affected by 17beta-estradiol [PMID 23019147, 31614463]; CGP 52608 [PMID 28238834]; Delta(9)-tetrahydrocannabinol [PMID 29691375]; aristolochic acid A [PMID 33212167]; benzo[a]pyrene [PMID 32234424]; cisplatin [PMID 27392435]; dicrotophos [PMID 28302478]; dimethyl sulfoxide [PMID 24834073]; niclosamide [PMID 36318118]; triclosan [PMID 30510588]; urethane [PMID 28818685].
GPR75 is in a complex with RORA.